Bardet-Biedl syndrome
Organism: Homo sapiens
Source: UniProt keyword, keyword

Members (25):
ARL6, BBIP1, BBS1, BBS10, BBS12, BBS2, BBS4, BBS5, BBS7, BBS9, CCDC28B, CEP290, CFAP418, IFT172, IFT27, IFT74, KIF7, LZTFL1, MKKS, MKS1, SDCCAG8, TMEM67, TRIM32, TTC8, WDPCP